Automatic matches of the figure's words to Homo sapiens gene names (unchecked): TGFBR1, BMPR1A, NOTCH1, HOXC8, IFNGR2, CD44, NCOA3, MT-CO1, TIMP1, SOAT1, TXNIP, ELK3, MXI1

Caption: Diabetes alters the expression of multiple genes of the TGF-β pathway (left side of the panel) and BMPs pathway (right side) in rat retinal vessels. Upregulated genes are shown in red, downregulated in blue. The expected effect of overexpression of genes on Smad signaling is shown by arrowed lines (stimulation) or blunt lines (inhibition). The expected effect of downregulation of Hoxc8 is release of inhibition, and thus activation of signaling (dotted blunt line). BMPR1a, BMP receptor 1a; HSP47, heat shock protein 47; IFNγR2, γ-interferon receptor 2; Mxi1, MAX interactor 1; Soat1, sterol O-acyltransferase 1; TIMP1, tissue inhibitor of metalloproteinase 1; Ubc9, ubiquitin conjugating enzyme 9.
Paper: The Transforming Growth Factor-β Pathway Is a Common Target of Drugs That Prevent Experimental Diabetic Retinopathy. Chiara Gerhardinger, et al. Diabetes. 2009 Jul;58(7):1659-1667. PMC2699853, F1
Pathway figure: Diabetes alters the expression of multiple genes of the TGFB pathway (left side of the panel) and BMPs pathway (right side) in rat retinal vessels
